Relations of Homo sapiens GNAS in Comparative Toxicogenomics Database, through Pathway Commons
Gene-to-gene relations here were derived automatically, often by joining two papers through a shared chemical. They need not mean that one gene acts on the other.

GNAS catalyses a step that precedes the step catalysed by CGA [PMID 11895442, 15598656, 23071612]; CGB3 [PMID 11895442, 15598656, 19541795]; CGB5 [PMID 11895442, 15598656, 19541795]; CGB8 [PMID 11895442, 15598656, 19541795]; LHB [PMID 11895442, 15598656, 23071612].
GNAS changes the state of ARRB2 [PMID 11895442, 15598656, 25191754]; CARM1 [PMID 11895442, 15598656, 20360387]; CASP3 [PMID 21255191]; DISC1 [PMID 11895442, 15598656, 16293762]; ESR1 [PMID 11895442, 15598656, 20360387]; GLP1R [PMID 11895442, 15598656, 25191754]; GRK2 [PMID 11895442, 15598656, 25191754]; HRH2 [PMID 11895442, 15598656]; INHBA [PMID 11895442, 15598656, 20074812]; PDE4B [PMID 11895442, 15598656, 16293762]; PRL [PMID 11895442, 15598656, 20074812]; PTK2 [PMID 11895442, 12826277, 15598656]; RAP1B [PMID 11895442, 15598656, 21693435]; TFF1 [PMID 11895442, 15598656, 20360387].
GNAS controls expression of XIAP.
GNAS controls production of 3',5'-cyclic AMP [PMID 11895442, 12724320, 15598656].
GNAS has its expression controlled by ADRB2 [PMID 10455254]; CAV3 [PMID 19221014]; NAT10 [PMID 35877022]; NOG [PMID 27188386].
GNAS has its state changed by ABCB1 [PMID 25728017, 28903495]; ALAD [PMID 16341691, 19515364, 20510440, 28903495, 30025905, 30081045]; ALDH2 [PMID 28212632, 28903495]; BACH1 [PMID 28903495, 36096218]; GCLM [PMID 25728017, 28903495]; GSTT1 [PMID 25728017, 28903495]; HECTD4 [PMID 28212632, 28903495]; MT2A [PMID 22005883, 28903495]; MYL2 [PMID 28212632, 28903495]; SLC11A2 [PMID 25483413, 28903495]; SLC4A7 [PMID 17687451, 28903495]; STIM1 [PMID 24953315, 28903495]; TRPC1 [PMID 24953315, 28903495]; VDR [PMID 19515364, 20692022, 23433214, 28903495].
GNAS is affected by (R)-noradrenaline [PMID 17200720]; 17beta-estradiol [PMID 9973260, 11179685, 15231873, 30077407]; 2,3,7,8-tetrachlorodibenzodioxine [PMID 11179685]; 3,3'-diindolylmethane [PMID 11179685]; 4,4'-sulfonyldiphenol [PMID 34186270]; 4-hydroxynon-2-enal [PMID 12419474]; Bisphenol B [PMID 34186270]; CGP 52608 [PMID 28238834]; Cuprizon [PMID 34122009]; Enterolactone [PMID 19167446]; FR900359 [PMID 37730182]; ICI 118551 [PMID 10455254]; Nor-9-carboxy-delta9-THC [PMID 30521419]; Selenium [PMID 19244175]; Vitamin E [PMID 19244175]; acrolein [PMID 32699268]; aflatoxin B1 [PMID 27153756]; all-trans-retinoic acid [PMID 21934132]; alpha phellandrene [PMID 25075043]; alpha-pinene [PMID 32699268]; alprenolol [PMID 10455254]; amiodarone [PMID 19774075]; arsenite(3-) [PMID 23974009]; bathocuproine disulfonic acid [PMID 15477007]; benzene [PMID 33064461].
GNAS is affected by benzo[a]pyrene [PMID 27901495]; bisphenol A [PMID 21636974, 25181051, 26063408, 27271280, 27312807, 29275510 and 7 more]; bisphenol F [PMID 34186270]; butanal [PMID 26079696]; carbamazepine [PMID 24752500]; carvedilol [PMID 10455254]; chloropicrin [PMID 26352163]; cholesterol [PMID 19221014]; cicaprost [PMID 11895442]; cisplatin [PMID 21255191]; clozapine [PMID 34122009]; cobalt dichloride [PMID 19320972]; cyclosporin A [PMID 27989131]; diclofenac [PMID 24752500]; dioxygen [PMID 20862257]; dorsomorphin [PMID 27188386]; doxorubicin [PMID 29385562]; entinostat [PMID 26272509, 27188386]; ethyl methanesulfonate [PMID 23649840]; ethylene glycol bis(2-aminoethyl)tetraacetic acid [PMID 15598656]; fulvestrant [PMID 31601247]; hydrogen peroxide [PMID 12419474]; ivermectin [PMID 32959892]; lead(0) [PMID 19921347, 28903495]; mercury dibromide [PMID 26272509].
GNAS is affected by methylmercury chloride [PMID 28001369]; ozone [PMID 32699268]; panobinostat [PMID 26272509, 27188386]; phenylmercury acetate [PMID 26272509, 27188386]; progesterone [PMID 15469997, 19221014]; propranolol [PMID 10455254]; pyrrolidine dithiocarbamate [PMID 15477007]; ribonucleotide; sarin [PMID 19522546]; sodium arsenite [PMID 29301061]; sunitinib [PMID 31533062]; tert-butyl hydroperoxide [PMID 12419474]; trichostatin A [PMID 24935251, 26272509, 27188386]; triclosan [PMID 34523531]; valproic acid [PMID 17292431, 23179753, 24383497, 24935251, 26272509, 27188386 and 1 more]; volatile organic compound [PMID 32699268]; vorinostat [PMID 27188386].
GNAS is in a complex with CGA; CGB1; GNB1 [PMID 15782186, 25733868]; GNG2 [PMID 15782186, 25733868]; LHCGR; PTGIR; RORA.